MNXR204471: reaction in the MetaNetX namespace

Reaction: (S)-carnitine + 4-(trimethylamino)butanoyl-CoA = gamma-butyrobetaine + (R)-carnitinyl-CoA
Not balanced or not checked.
Compounds:
- (S)-carnitine (MNXM1105736; chebi:11060), C7H15NO3, charge 0, SMILES C[N+](C)(C)C[C@@H](O)CC(=O)[O-]
- 4-(trimethylamino)butanoyl-CoA (MNXM738399; chebi:61513), C28H46N8O17P3S, charge -3, SMILES CC(C)(COP(=O)([O-])OP(=O)([O-])OC[C@H]1O[C@@H](N2C=NC3=C2N=CN=C3N)[C@H](O)[C@@H]1OP(=O)([O-])[O-])[C@@H](O)C(=O)NCCC(=O)NCCSC(=O)CCC[N+](C)(C)C
- gamma-butyrobetaine (MNXM1582481; vmhM:gbbtn)
- (R)-carnitinyl-CoA (MNXM728470; chebi:60932), C28H46N8O18P3S, charge -3, SMILES CC(C)(COP(=O)([O-])OP(=O)([O-])OC[C@H]1O[C@@H](N2C=NC3=C2N=CN=C3N)[C@H](O)[C@@H]1OP(=O)([O-])[O-])[C@@H](O)C(=O)NCCC(=O)NCCSC(=O)C[C@@H](O)C[N+](C)(C)C

The same reaction in each source database:
- VMH CRNBTCT: L-Carnitine + gamma-butyrobetainyl-CoA => L-Carnitinyl-CoA + gamma-butyrobetaine
